CoA + GTP + Succinic acid = Succinyl-CoA + GDP + Orthophosphate ( Citrate cycle )

Organism: Homo sapiens
Source: INOH (Pathway Commons 12) MI0022068

Steps:

Step 1. Ligation
Reaction: Orthophosphate + Succinyl-CoA + GDP <=> CoA + Succinic acid + GTP
Location: cell
Enzyme or catalyst: SUCLG2 | SUCLG1
Where:
  CoA = coenzyme A
Follows, from another pathway: Succinic acid + Ubiquinone = Fumaric acid + Ubiquinol ( Citrate cycle ); Succinyl-CoA + Dihydro-lipoamide = CoA + S-Succinyl-dihydro-lipoamide ( Citrate cycle )

Members (2): SUCLG1, SUCLG2